Organism: Triticum aestivum (Wheat)

Sub-pathway: L-homocysteine from S-adenosyl-L-homocysteine
Step 1 of 1: Adenosylhomocysteinase, gene SAHH, UniProt P32112, EC 3.13.2.1
  S-adenosyl-L-homocysteine + H2O = L-homocysteine + adenosine [RHEA:21708]
  Cofactors: NAD(+)

Pathway: L-homocysteine biosynthesis (amino-acid biosynthesis) in Triticum aestivum (Wheat).
